Caption: Rational design for target compounds.
Paper: Design, Synthesis, and Biological Evaluation of a Novel VEGFR-2 Inhibitor Based on a 1,2,5-Oxadiazole-2-Oxide Scaffold with MAPK Signaling Pathway Inhibition. Mater H. Mahnashi, et al. Pharmaceuticals (Basel). 2022 Feb;15(2):246. PMC8880564, F3
Pathway figure: Design, Synthesis, and Biological Evaluation of a Novel VEGFR-2 Inhibitor Based on a 1,2,5-Oxadiazole-2-Oxide Scaffold with MAPK Signaling Pathway Inhibition
